Type: protein
Organism: Homo sapiens

Curated causal relations that act on it:
- bortezomib (chemical) down-regulates the activity of [this protein] by chemical inhibition.
  Evidence (PMID 21504411; Homo sapiens, myeloma cell): Proteasome inhibition is a modern and surprisingly successful approach how to cancer treatment. Bortezomib (Velcade®) is a first-in-class proteasome inhibitor and has been approved for first-line treatment of multiple myeloma and second-line treatment of mantle cell lymphoma.
- carfilzomib (chemical) down-regulates the activity of [this protein] by chemical inhibition.
  Evidence (PMID 17591945; Homo sapiens, myeloma cell): Carfilzomib is a tetrapeptide epoxyketone related to epoxomicin (Figure 1A), the latter of which shows high specificity in vitro for the ChT-L proteasome activity. To evaluate the proteasomal inhibitory potential of carfilzomib in MM, extracts from ANBL-6 cells were exposed to increasing concentrations of carfilzomib. Extended exposure to carfilzomib for 5 hours saturated the β5 and β5i active sites in a dose-dependent manner and also led to increased binding to the β1, β1i, β2, and β2i subunits, with maximal binding observed at 50 nM.

Regulated entity: PSMB2
Identifier: P49721
Protein name: Proteasome subunit beta type-2